Vitamin B 12
Mus musculus, Comparative Toxicogenomics Database, MeSH D014805

Interactions in context:
- [Methionine co-treated with Choline co-treated with Folic Acid co-treated with Betaine co-treated with Vitamin B 12 co-treated with Zinc co-treated with Phenobarbital] results in increased expression of ABCC4 mRNA (PMID 33549593)
- [Methionine co-treated with Choline co-treated with Folic Acid co-treated with Betaine co-treated with Vitamin B 12 co-treated with Zinc] results in decreased expression of ACACB mRNA (PMID 33549593)
- Vitamin B 12 inhibits the reaction [Dimethylnitrosamine results in increased expression of ACTA2 mRNA] (PMID 18239293)
- [Methionine co-treated with Choline co-treated with Folic Acid co-treated with Betaine co-treated with Vitamin B 12 co-treated with Zinc co-treated with Phenobarbital] results in increased expression of ADGRG2 mRNA (PMID 33549593)
- [Methionine co-treated with Choline co-treated with Folic Acid co-treated with Betaine co-treated with Vitamin B 12 co-treated with Zinc co-treated with Phenobarbital] results in increased expression of AKR1B7 mRNA (PMID 33549593)
- [Betaine co-treated with Choline co-treated with Folic Acid co-treated with Methionine co-treated with Vitamin B 12 co-treated with Zinc Sulfate co-treated with Ethanol] results in increased expression of ALDH2 protein (PMID 20118189)
- [Folic Acid co-treated with Vitamin B 12 co-treated with Betaine co-treated with Choline] results in increased methylation of AXIN1 gene (PMID 16868943)
- [Betaine co-treated with Choline co-treated with Folic Acid co-treated with Methionine co-treated with Vitamin B 12 co-treated with Zinc Sulfate co-treated with Ethanol] results in increased activity of CAT protein (PMID 20118189)
- [Methionine co-treated with Choline co-treated with Folic Acid co-treated with Betaine co-treated with Vitamin B 12 co-treated with Zinc co-treated with Phenobarbital] results in increased expression of CDK1 mRNA (PMID 33549593)
- [Methionine co-treated with Choline co-treated with Folic Acid co-treated with Betaine co-treated with Vitamin B 12 co-treated with Zinc co-treated with Phenobarbital] results in increased expression of CES2C mRNA (PMID 33549593)
- [Methionine co-treated with Choline co-treated with Folic Acid co-treated with Betaine co-treated with Vitamin B 12 co-treated with Zinc co-treated with Phenobarbital] results in increased expression of CLCF1 mRNA (PMID 33549593)
- [Methionine co-treated with Choline co-treated with Folic Acid co-treated with Betaine co-treated with Vitamin B 12 co-treated with Zinc co-treated with Phenobarbital] results in increased expression of CYP26A1 mRNA (PMID 33549593)
- [Methionine co-treated with Choline co-treated with Folic Acid co-treated with Betaine co-treated with Vitamin B 12 co-treated with Zinc co-treated with Phenobarbital] results in increased expression of CYP2B10 mRNA (PMID 33549593)
- [Methionine co-treated with Choline co-treated with Folic Acid co-treated with Betaine co-treated with Vitamin B 12 co-treated with Zinc co-treated with Phenobarbital] results in increased expression of CYP2C55 mRNA (PMID 33549593)
- [Methionine co-treated with Choline co-treated with Folic Acid co-treated with Betaine co-treated with Vitamin B 12 co-treated with Zinc co-treated with Phenobarbital] results in increased expression of CYP2D9 mRNA (PMID 33549593)
- [Methionine co-treated with Choline co-treated with Folic Acid co-treated with Betaine co-treated with Vitamin B 12 co-treated with Zinc] results in increased expression of CYP2D9 mRNA (PMID 33549593)
- [Betaine co-treated with Choline co-treated with Folic Acid co-treated with Methionine co-treated with Vitamin B 12 co-treated with Zinc Sulfate] inhibits the reaction [Ethanol results in increased expression of CYP2E1 protein] (PMID 20118189)
- [Betaine co-treated with Choline co-treated with Folic Acid co-treated with Methionine co-treated with Vitamin B 12 co-treated with Zinc Sulfate co-treated with Ethanol] results in increased expression of CYP4A10 protein (PMID 20118189)
- [Vitamin B 6 co-treated with Vitamin B 12 co-treated with Folic Acid] inhibits the reaction [[Air Pollutants results in increased abundance of Particulate Matter] which results in increased expression of DDIT3 protein] (PMID 37263574)
- [Methionine co-treated with Choline co-treated with Folic Acid co-treated with Betaine co-treated with Vitamin B 12 co-treated with Zinc] results in decreased expression of DEPP1 mRNA (PMID 33549593)
- [Methionine co-treated with Choline co-treated with Folic Acid co-treated with Betaine co-treated with Vitamin B 12 co-treated with Zinc] results in decreased expression of E2F8 mRNA (PMID 33549593)
- [Methionine co-treated with Choline co-treated with Folic Acid co-treated with Betaine co-treated with Vitamin B 12 co-treated with Zinc] results in decreased expression of EGFR mRNA (PMID 33549593)
- [Methionine co-treated with Choline co-treated with Folic Acid co-treated with Betaine co-treated with Vitamin B 12 co-treated with Zinc] results in decreased expression of EGR1 mRNA (PMID 33549593)
- [Methionine co-treated with Choline co-treated with Folic Acid co-treated with Betaine co-treated with Vitamin B 12 co-treated with Zinc co-treated with Phenobarbital] results in increased expression of ESCO2 mRNA (PMID 33549593)
- [Methionine co-treated with Choline co-treated with Folic Acid co-treated with Betaine co-treated with Vitamin B 12 co-treated with Zinc] results in decreased expression of FABP5 mRNA (PMID 33549593)
- [Methionine co-treated with Choline co-treated with Folic Acid co-treated with Betaine co-treated with Vitamin B 12 co-treated with Zinc co-treated with Phenobarbital] results in increased expression of GADD45B mRNA (PMID 33549593)
- [Methionine co-treated with Choline co-treated with Folic Acid co-treated with Betaine co-treated with Vitamin B 12 co-treated with Zinc] results in decreased expression of GADD45G mRNA (PMID 33549593)
- [Methionine co-treated with Choline co-treated with Folic Acid co-treated with Betaine co-treated with Vitamin B 12 co-treated with Zinc] results in increased expression of GCK mRNA (PMID 33549593)
- [Methionine co-treated with Choline co-treated with Folic Acid co-treated with Betaine co-treated with Vitamin B 12 co-treated with Zinc co-treated with Phenobarbital] results in increased expression of GNA14 mRNA (PMID 33549593)
- [Methionine co-treated with Choline co-treated with Folic Acid co-treated with Betaine co-treated with Vitamin B 12 co-treated with Zinc] results in decreased expression of GPCPD1 mRNA (PMID 33549593)
- [Methionine co-treated with Choline co-treated with Folic Acid co-treated with Betaine co-treated with Vitamin B 12 co-treated with Zinc co-treated with Phenobarbital] results in increased expression of GSTA5 mRNA (PMID 33549593)
- [Methionine co-treated with Choline co-treated with Folic Acid co-treated with Betaine co-treated with Vitamin B 12 co-treated with Zinc] results in increased expression of GSTA5 mRNA (PMID 33549593)
- [Methionine co-treated with Choline co-treated with Folic Acid co-treated with Betaine co-treated with Vitamin B 12 co-treated with Zinc co-treated with Phenobarbital] results in increased expression of GSTM3 mRNA (PMID 33549593)
- [Vitamin B 6 co-treated with Vitamin B 12 co-treated with Folic Acid] inhibits the reaction [[Air Pollutants results in increased abundance of Particulate Matter] which results in increased expression of HAVCR1 protein] (PMID 37263574)
- [Vitamin B 6 co-treated with Vitamin B 12 co-treated with Folic Acid] inhibits the reaction [[Air Pollutants results in increased abundance of Particulate Matter] which results in decreased expression of HMOX1 protein] (PMID 37263574)
- [Vitamin B 6 co-treated with Vitamin B 12 co-treated with Folic Acid] inhibits the reaction [[Air Pollutants results in increased abundance of Particulate Matter] which results in increased expression of HSPA5 protein] (PMID 37263574)
- [Methionine co-treated with Choline co-treated with Folic Acid co-treated with Betaine co-treated with Vitamin B 12 co-treated with Zinc] results in decreased expression of IRS2 mRNA (PMID 33549593)
- [Methionine co-treated with Choline co-treated with Folic Acid co-treated with Betaine co-treated with Vitamin B 12 co-treated with Zinc] results in decreased expression of ITGA8 mRNA (PMID 33549593)
- [Methionine co-treated with Choline co-treated with Folic Acid co-treated with Betaine co-treated with Vitamin B 12 co-treated with Zinc] results in decreased expression of ITGB4 mRNA (PMID 33549593)
- [Methionine co-treated with Choline co-treated with Folic Acid co-treated with Betaine co-treated with Vitamin B 12 co-treated with Zinc co-treated with Phenobarbital] results in increased expression of KRT4 mRNA (PMID 33549593)
- [Methionine co-treated with Choline co-treated with Folic Acid co-treated with Betaine co-treated with Vitamin B 12 co-treated with Zinc] results in decreased expression of LEPR mRNA (PMID 33549593)
- [Methionine co-treated with Choline co-treated with Folic Acid co-treated with Betaine co-treated with Vitamin B 12 co-treated with Zinc co-treated with Phenobarbital] results in increased expression of LRATD1 mRNA (PMID 33549593)
- [Methionine co-treated with Choline co-treated with Folic Acid co-treated with Betaine co-treated with Vitamin B 12 co-treated with Zinc co-treated with Phenobarbital] results in increased expression of LRRC24 mRNA (PMID 33549593)
- [Methionine co-treated with Choline co-treated with Folic Acid co-treated with Betaine co-treated with Vitamin B 12 co-treated with Zinc] results in decreased expression of MAP4K1 mRNA (PMID 33549593)
- [Methionine co-treated with Choline co-treated with Folic Acid co-treated with Betaine co-treated with Vitamin B 12 co-treated with Zinc co-treated with Phenobarbital] results in increased expression of MCM5 mRNA (PMID 33549593)
- [Methionine co-treated with Choline co-treated with Folic Acid co-treated with Betaine co-treated with Vitamin B 12 co-treated with Zinc co-treated with Phenobarbital] results in increased expression of MCM6 mRNA (PMID 33549593)
- [Methionine co-treated with Choline co-treated with Folic Acid co-treated with Betaine co-treated with Vitamin B 12 co-treated with Zinc co-treated with Phenobarbital] results in increased expression of MICAL1 mRNA (PMID 33549593)
- [Vitamin B 12 co-treated with Folic Acid] inhibits the reaction [sodium arsenite results in decreased expression of MIR142] (PMID 37301390)
- [Methionine co-treated with Choline co-treated with Folic Acid co-treated with Betaine co-treated with Vitamin B 12 co-treated with Zinc co-treated with Phenobarbital] results in increased expression of MKI67 mRNA (PMID 33549593)
- [Methionine co-treated with Choline co-treated with Folic Acid co-treated with Betaine co-treated with Vitamin B 12 co-treated with Zinc] results in decreased expression of MYCL mRNA (PMID 33549593)
- [Vitamin B 6 co-treated with Vitamin B 12 co-treated with Folic Acid] inhibits the reaction [[Air Pollutants results in increased abundance of Particulate Matter] which results in decreased expression of NFE2L2 protein] (PMID 37263574)
- [Methionine co-treated with Choline co-treated with Folic Acid co-treated with Betaine co-treated with Vitamin B 12 co-treated with Zinc] results in decreased expression of NLRP12 mRNA (PMID 33549593)
- Vitamin B 12 affects the reaction [bisphenol A affects the expression of NPY mRNA] (PMID 32960947)
- [Vitamin B 6 co-treated with Vitamin B 12 co-treated with Folic Acid] inhibits the reaction [[Air Pollutants results in increased abundance of Particulate Matter] which results in decreased expression of NQO1 protein] (PMID 37263574)
- [Methionine co-treated with Choline co-treated with Folic Acid co-treated with Betaine co-treated with Vitamin B 12 co-treated with Zinc] results in increased expression of PER2 mRNA (PMID 33549593)
- [Betaine co-treated with Choline co-treated with Folic Acid co-treated with Methionine co-treated with Vitamin B 12 co-treated with Zinc Sulfate co-treated with Ethanol] results in increased expression of PPARA protein (PMID 20118189)
- [Methionine co-treated with Choline co-treated with Folic Acid co-treated with Betaine co-treated with Vitamin B 12 co-treated with Zinc] results in decreased expression of PPP1R3G mRNA (PMID 33549593)
- [Methionine co-treated with Choline co-treated with Folic Acid co-treated with Betaine co-treated with Vitamin B 12 co-treated with Zinc co-treated with Phenobarbital] results in increased expression of PRSS8 mRNA (PMID 33549593)
- [Methionine co-treated with Choline co-treated with Folic Acid co-treated with Betaine co-treated with Vitamin B 12 co-treated with Zinc] results in decreased expression of RFX4 mRNA (PMID 33549593)
- [Methionine co-treated with Choline co-treated with Folic Acid co-treated with Betaine co-treated with Vitamin B 12 co-treated with Zinc] results in decreased expression of RGS16 mRNA (PMID 33549593)
- [Methionine co-treated with Choline co-treated with Folic Acid co-treated with Betaine co-treated with Vitamin B 12 co-treated with Zinc co-treated with Phenobarbital] results in increased expression of RRM2 mRNA (PMID 33549593)
- [Methionine co-treated with Choline co-treated with Folic Acid co-treated with Betaine co-treated with Vitamin B 12 co-treated with Zinc co-treated with Phenobarbital] results in increased expression of S100A8 mRNA (PMID 33549593)
- Vitamin B 12 inhibits the reaction [Dimethylnitrosamine results in increased expression of SERPINH1 mRNA] (PMID 18239293)
- [Methionine co-treated with Choline co-treated with Folic Acid co-treated with Betaine co-treated with Vitamin B 12 co-treated with Zinc] results in decreased expression of SLC25A30 mRNA (PMID 33549593)
- [Methionine co-treated with Choline co-treated with Folic Acid co-treated with Betaine co-treated with Vitamin B 12 co-treated with Zinc] results in decreased expression of SOCS2 mRNA (PMID 33549593)
- [Methionine co-treated with Choline co-treated with Folic Acid co-treated with Betaine co-treated with Vitamin B 12 co-treated with Zinc co-treated with Phenobarbital] results in increased expression of SULT1E1 mRNA (PMID 33549593)
- [Methionine co-treated with Choline co-treated with Folic Acid co-treated with Betaine co-treated with Vitamin B 12 co-treated with Zinc] results in decreased expression of ULK1 mRNA (PMID 33549593)
- [Methionine co-treated with Choline co-treated with Folic Acid co-treated with Betaine co-treated with Vitamin B 12 co-treated with Zinc] results in increased expression of USP2 mRNA (PMID 33549593)
- [Methionine co-treated with Choline co-treated with Folic Acid co-treated with Betaine co-treated with Vitamin B 12 co-treated with Zinc] results in decreased expression of VNN1 mRNA (PMID 33549593)

Effects on cell and tissue processes:
- [Methionine co-treated with Choline co-treated with Folic Acid co-treated with Betaine co-treated with Vitamin B 12 co-treated with Zinc] inhibits the reaction [[Phenobarbital affects DNA methylation] which results in decreased abundance of 5-hydroxymethylcytosine], in Liver (PMID 33549593)
- [Dehydroascorbic Acid co-treated with Vitamin B 12] results in decreased mitotic cell cycle (PMID 1962580)
- [Vitamin B 12 co-treated with Folic Acid] inhibits the reaction [sodium arsenite results in decreased S-adenosylmethionine biosynthetic process], in Liver (PMID 37301390)
